Proposed mechanism of action for Ginsenoside Rb1
Ginsenoside Rb1 Targets the HRD1‐STING Axis to Mitigate Cholesterol‐Induced VSMC Senescence. Haiming Niu, et al. J Clin Lab Anal. 2026 Mar;40(5). PMC13042849, F8

Schematic representation of the proposed mechanism of action for Ginsenoside Rb1. Suppression of HRD1 expression in VSMCs cholesterol stimulation, leading to ER stress (BiP/XBP1s upregulation), STING pathway activation, ROS accumulation (including mitochondrial ROS), and ultimately, VSMC senescence. Ginsenoside Rb1 reverses these pathological changes, alleviating cholesterol‐induced VSMC aging

Automatic matches of the figure's words to Homo sapiens gene names (unchecked): RB1, XBP1, IRF3
